SEED subsystem: D-tyrosyl-tRNA(Tyr) deacylase

D-tyrosyl-tRNA(Tyr) deacylase appears to be involved in defence against toxicity of the compound.

Variant codes:
1 Present
-1 Seems to be authentically absent

This should probably be integrated with other detoxification genes.
Whom ever wishes to do so is welcome to take over this gene.




Present in all (limited survey) Eucarya. The eukaryotic version is clearly of bacterial origin

Not present in Archaea

Among Bacteria, not present (by PSI-BLAST) in:
Tropheryma whipplei
Leifsonia xyli subsp. xyli
Chlamydiales (but is in Parachlamydia)
Most cyanobacteria:
Gloeobacter violaceus PCC 7421
Synechococcus elongatus PCC 7942
Synechococcus sp. WH 8102
Synechocystis sp. PCC 6803
Thermosynechococcus elongatus BP-1
Anabaena variabilis ATCC 29413
Nostoc sp. PCC 7120
Trichodesmium erythraeum IMS101
Prochlorococcus marinus (all)
Mycoplasmales
Alpha Proteobacteria except Rhodobacter/Silicibacter
Methylobacillus flagellatus KT
Nitrosomonas europaea ATCC 19718
Buchnera aphidicola
Wigglesworthia glossinidia
Coxiella burnetii
Xylella fastidiosa
Epsilon Proteobacteria
Spirochetes

Pseudogene in:
Mycobacterium leprae TN

Present as uncalled gene in:
Pseudomonas aeruginosa UCBPP-PA14